MNXR202614: reaction in the MetaNetX namespace

Reaction: L-tryptophyl-[protein] (MNXM1091063) + a di-trans,poly-cis-dolichyl beta-D-mannosyl phosphate (MNXM1560874) = a di-trans,poly-cis-dolichyl phosphate (MNXM1560871) + C-alpha-D-mannosyl-L-tryptophyl-[protein] (MNXM1563421)
Not balanced or not checked.
Compounds:
- L-tryptophyl-[protein] (MNXM1091063; rheaG:15365)
- a di-trans,poly-cis-dolichyl beta-D-mannosyl phosphate (MNXM1560874; rheaP:19501)
- a di-trans,poly-cis-dolichyl phosphate (MNXM1560871; rheaP:19498)
- C-alpha-D-mannosyl-L-tryptophyl-[protein] (MNXM1563421; rheaG:18864)

The same reaction in each source database:
- Rhea 77219: L-tryptophyl-[protein] + a di-trans,poly-cis-dolichyl beta-D-mannosyl phosphate = 2-C-(alpha-D-mannosyl)-L-tryptophyl-[protein] + a di-trans,poly-cis-dolichyl phosphate + H(+)
